all-trans-zeaxanthin + O2 = (3R)-3-hydroxy-10'-apo-beta-carotenal + (3R)-hydroxy-beta-ionone
Rhea reaction RHEA:68104

Left side:
- all-trans-zeaxanthin [zeaxanthin]: CHEBI:27547; formula C40H56O2, charge 0; SMILES CC1=C(/C=C/C(C)=C/C=C/C(C)=C/C=C/C=C(C)/C=C/C=C(C)/C=C/C2=C(C)C[C@@H](O)CC2(C)C)C(C)(C)C[C@H](O)C1
- O2 [dioxygen]: CHEBI:15379; formula O2, charge 0; SMILES O=O
Right side:
- (3R)-3-hydroxy-10'-apo-beta-carotenal [(3R)-3-hydroxy-10'-apo-β-carotenal]: CHEBI:177902; formula C27H36O2, charge 0; SMILES CC1=C(/C=C/C(C)=C/C=C/C(C)=C/C=C/C=C(C)/C=C/C=O)C(C)(C)C[C@H](O)C1
- (3R)-hydroxy-beta-ionone [(3R)-hydroxy-β-ionone]: CHEBI:53173; formula C13H20O2, charge 0; SMILES CC(=O)/C=C/C1=C(C)C[C@@H](O)CC1(C)C
Reaction SMILES (left to right): CC1=C(/C=C/C(C)=C/C=C/C(C)=C/C=C/C=C(C)/C=C/C=C(C)/C=C/C2=C(C)C[C@@H](O)CC2(C)C)C(C)(C)C[C@H](O)C1.O=O>>[H]C(=O)/C=C/C(C)=C/C=C/C=C(C)/C=C/C=C(C)/C=C/C1=C(C)C[C@@H](O)CC1(C)C.CC(=O)/C=C/C1=C(C)C[C@@H](O)CC1(C)C
Status: approved, chemically balanced.
Comment: RHEA:68104 part of RHEA:26393

Enzymes curated in Swiss-Prot (5 proteins, 5 organisms):
- Mus musculus (Mouse): Bco2, Carotenoid-cleaving dioxygenase, mitochondrial (Q99NF1; physiological direction left-to-right; experimental; PMID:21106934)
- Mustela putorius furo (European domestic ferret) (Mustela furo): BCO2, Carotenoid-cleaving dioxygenase, mitochondrial (Q6QT07; physiological direction left-to-right; experimental; PMID:21081106)
- Homo sapiens (Human): BCO2, Carotenoid-cleaving dioxygenase, mitochondrial (Q9BYV7; physiological direction left-to-right; by similarity)
- Macaca fascicularis (Crab-eating macaque) (Cynomolgus monkey): BCO2, Carotenoid-cleaving dioxygenase, mitochondrial (Q8HXG8; physiological direction left-to-right; by similarity)
- Pongo abelii (Sumatran orangutan) (Pongo pygmaeus abelii): BCO2, Carotenoid-cleaving dioxygenase, mitochondrial (Q5RF16; physiological direction left-to-right; by similarity)

Literature: PMID:21106934, PMID:21081106
